Candidate Homo sapiens genes, from OCR of the figure and alias matching: ECI1, STAT3, NFKB1

Caption: Extrinsic pathway: inflammation-induced carcinogenesis. Extrinsic pathway is known as the journey from inflammation to carcinogenesis, which can be interpreted in several dimensions. ROS/RNS can directly damage DNA, which may lead to unlock of oncogenes and inhibition of cancer suppressor genes. In addition, ROS/RNS can oxidize proteins, lipids, nucleic acids, carbohydrates, and worsen the disturbed metabolism. What’s more, intermediate products modified by ROS/RNS also have strong oxidative activity to further damage the DNA. With chronic inflammation, the function of DNA repair system is likely to be impaired. When DNA damage cannot be repaired in time but instead accumulates, genomic instability may occur. If damage persists, carcinogenesis will be the destination. In the perspective of host defense, the defect of immune barriers will increase the risk of contact with carcinogens or other toxins, which also increases the production of ROS/RNS. Furthermore, inflammatory pathways like NF-κB and STAT3 are altered through the whole journey to carcinogenesis. The dysregulated inflammatory pathways are important accomplices behind the scene. ROS, reactive oxygen species; RNS, reactive nitrogen species; 4-HE, 4-hydroxy-2-non-enal.
Paper: Inflammasomes in Inflammation-Induced Cancer. Chu Lin, et al. Front Immunol. 2017;8:271. PMC5350111, Figure 2
Pathway figure: Extrinsic pathway: inflammation-induced carcinogenesis
